A compound

Properties
Formula: (C15H24O12)n

Reactions
this compound + H2O <=> this compound + L-Arabinose (R01762, EC 3.2.1.55)
UDP-L-arabinofuranose + this compound <=> this compound + UDP (R03078)

Pathways
Amino sugar and nucleotide sugar metabolism (map00520)
Metabolic pathways (map01100)

This compound is Arabinan.
KEGG compound C02474
Also called: alpha-L-Arabinan; alpha-L-Araban

Comment
Substructure of pectic polysaccharide
Same as: G10584

Cross-references
PubChem: 5489
ChEBI: 22590 28351
